VEA_000881 regulon
Vibrio salmonicida LFI1238, RegPrecise 3

Biological process: Metabolite transport
Regulator family: GntR/MocR
Regulog: VEA_000881 - Vibrionales
Regulator type: Transcription factor
Size: 1 genes in 1 operons
Method: comparative genomics reconstruction; positions are relative to the first gene's start codon

Regulated operons:
Operon PF00892
  Site: ATCTGTACCCA-(13)-AACTGTCTCTT-(8)-AGCTGTGCCTA at -93 (score 14.2)
  PF00892 (VSAL_II0946): Permeases of the drug/metabolite transporter (DMT) superfamily
